GLYCOSIDE_HYDROLASE_GENE_FAMILIES_GLYCOSIDE_HYDROLASE_FAMILY_3
Arabidopsis thaliana, PlantGSEA

Glycoside Hydrolase Gene Families ,Glycoside Hydrolase Family 3

Collection: other

Genes (14):
BXL3 AT1G78060 BXL1 AT5G20950 AT3G47010 BXL2 AT3G47050 AT5G20940 AT3G47000 AT3G62710 AT5G10560 AT3G19620 AT3G47040 XYL4
